A KEGG ortholog group

[Functional classification]
* KEGG Orthology (KO) > Brite Hierarchies > Protein families: signaling and cellular processes > Cytoskeleton proteins
* Cytoskeleton proteins > Eukaryotic cytoskeleton proteins > Actin filaments / Microfilaments > Actin-binding proteins > Formins

The ortholog described above: formin
KEGG ortholog K28090
Symbol: FH

[Genes in model organisms]
* Arabidopsis thaliana (thale cress): FH4, AFH14, AT1G42980, AT1G59910, FH8, AT2G25050, AT2G43800, AT3G05470, AT3G07540, AFH1, AT3G32400, AT5G07650, AT5G07740, AT5G07760, AT5G07770, FH19, AT5G48360, Fh5, AT5G58160, FH6
* Oryza sativa japonica (Japanese rice): 4325107, FH16, B1160F02.7, B1358B12.6, FH11, BUI1, FH9, FH3, FH6

[References]
* Banno H and Chua NH. Characterization of the arabidopsis formin-like protein AFH1 and its interacting protein. Plant Cell Physiol 41:617-26 (2000) PMID:10929945
* Deeks MJ et al. Arabidopsis group Ie formins localize to specific cell membrane domains, interact with actin-binding proteins and cause defects in cell expansion upon aberrant  expression. New Phytol 168:529-40 (2005) doi:10.1111/j.1469-8137.2005.01582.x
* Du P et al. AtFH14 crosslinks actin filaments and microtubules in different manners. Biol Cell 113:235-249 (2021) PMID:33386758
